# lipoprotein N-acylation transferase system protein
KEGG ortholog K27957
Symbol: lnsA
EC: 2.3.1.-

Functional classification:
KEGG Orthology (KO) > Not Included in Pathway or Brite > Unclassified: metabolism > Enzymes with EC numbers

Cross-references:
COG: COG3863

References:
Gardiner JH 4th et al. Lipoprotein N-Acylation in Staphylococcus aureus Is Catalyzed by a Two-Component Acyl Transferase System. mBio 11:e01619-20 (2020) doi:10.1128/mBio.01619-20
